MNXR148337: Acyl-CoA:2-acylglycerol O-acyltransferase

Reaction: CoA + 1,2-Diacyl-sn-glycerol = Acyl-CoA + Glyceride
Not balanced or not checked.
EC numbers: 2.3.1.22 (2-acylglycerol O-acyltransferase)

The same reaction in each source database:
- ModelSEED rxn06474 (Acyl-CoA:2-acylglycerol O-acyltransferase; R03755): Glyceride + Acyl-CoA = CoA + 1,2-Diacyl-sn-glycerol
